Curated chemical-gene interactions, Comparative Toxicogenomics Database
Organism: Rattus norvegicus

Interactions in context:
- the compound inhibits the reaction [Cyclophosphamide results in decreased expression of EPO mRNA] (PMID 19627214)
- the compound inhibits the reaction [Dietary Fats results in increased expression of GPT protein] (PMID 36989710)

Effects on cell and tissue processes:
- the compound inhibits the reaction [[Dietary Fats affects cholesterol metabolic process] which results in decreased abundance of Cholesterol, HDL], in Serum (PMID 36989710)
- the compound inhibits the reaction [[Dietary Fats affects cholesterol metabolic process] which results in increased abundance of Cholesterol, LDL], in Liver (PMID 36989710)
- the compound inhibits the reaction [Dietary Fats results in decreased mitochondrion organization], in Liver, Mitochondria (PMID 36989710)
- the compound inhibits the reaction [Dietary Fats results in decreased NADH dehydrogenase (ubiquinone) activity], in Liver, Mitochondria (PMID 36989710)
- the compound results in increased negative regulation of fat cell differentiation, in Adipose Tissue, White, Mesenchymal Stem Cells (PMID 33881220)
- the compound inhibits the reaction [Dietary Fats results in decreased P-type sodium:potassium-exchanging transporter activity], in Liver, Mitochondria (PMID 36989710)
- the compound inhibits the reaction [Dietary Fats results in decreased superoxide dismutase activity], in Liver, Mitochondria (PMID 36989710)
- the compound inhibits the reaction [[Dietary Fats affects triglyceride metabolic process] which results in increased abundance of Triglycerides], in Liver (PMID 36989710)

Compound: angelicae sinensis extract (MeSH C044613)
